P28583
Glycine max, iPTMnet

Note: the organism is that of the substrates

Substrates (phosphorylation sites) (2):
- FAD2-1A (omega-6 fatty acid desaturase, endoplasmic reticulum isozyme 1): S185 (RLIMS-P); PMID 11673623, 16236153
- SS (sucrose synthase): S11 (RLIMS-P); PMID 10525291
